# CMG helicase complex
Organism: Drosophila melanogaster
Complex Portal accession: CPX-2671
Also called: Cdc45-MCM-Go-Ichi-Ni-San complex; Cdc45-MCM-GINS complex; Unwindosome complex
Assembly: Heteroundecamer

DNA helicase that unwinds or rearranges duplex DNA during replication, recombination and repair. Surrounds the leading strand during DNA replication and recruits the DNA polymerase epsilon complex (CPX-2422) for leading-strand synthesis. CDC45 adds the GINS complex (CPX-2670) onto each MCM complex (CPX-2942) to form two active CMG helicases that surround each strand of parental DNA. CMG then translocates along single-strand DNA in the 3-prime to 5-prime direction for bidirectional replication.The complex unwinds duplex regions up to 500 bp.

Properties: The complex has a 20 A diameter opening at the bottom N-terminal domain (NTD) ring of the the MCM2-7 core forms a two-tiered ring structure, where the leading strand exits the MCM2-7 axial channel. The axial channel in the NTD ring is partially obstructed by two protruding loops that connect the first two beta-strands of the OB sub-domains (IPR033762) in MCM4 and MCM7 which are positioned directly below the ssDNA pore of the C-terminal domain (CTD)-the MCM2-7 complex ring where DNA enters. The CTD motor ring appears to tilt up and down relative to a rigid NTD ring-CDC45-GINS platform

Gene Ontology: CMG complex (GO:0071162); ATP hydrolysis activity (GO:0016887); helicase activity (GO:0004386); single-stranded DNA binding (GO:0003697); nucleus (GO:0005634); DNA replication (GO:0006260)

Components:
the complex GINS complex (CPX-2670), 1 copy
the complex MCM complex (CPX-2942), 1 copy
Cdc45 (UniProt O96989), 1 copy

All protein subunits: Cdc45, Mcm2, Mcm3, Mcm5, Mcm6, Mcm7, Psf1, Psf2, Psf3, Sld5, dpa
EC: 3.6.4.12
Rhea reactions: RHEA:13065
PDB structures: 6RAX, 6RAY, 6RAZ
EMDB maps: EMD-4785, EMD-4786, EMD-4787, EMD-4788
Evidence: physical interaction evidence used in manual assertion (ECO:0000353); wwpdb:6RAW
References: PMID 25117490, PMID 16798881, PMID 21378962, PMID 31484077